superpathway of allantoin degradation in yeast

Organism: Saccharomyces cerevisiae S288C
Source: YeastPathways SGD 22.5

Reaction steps:
[urea degradation I]
1. CO2 + H2O + urea + ATP => 2 H+ + ADP + phosphate + urea-1-carboxylate (EC 6.3.4.6; UREA-CARBOXYLASE-RXN)
   enzyme: urea carboxylase, encoded by DUR1,2 (YBR208C); cofactors: biotin; activated by Mg2+ (allosteric); evidence: experimental, PMID 5495729
   follows step 5
2. 3 H+ + H2O + urea-1-carboxylate => 2 ammonium + 2 CO2 (EC 3.5.1.54; ALLOPHANATE-HYDROLASE-RXN)
   enzyme: allophanate hydrolase, encoded by DUR1,2 (YBR208C); activated by Mg2+ (allosteric); evidence: experimental, PMID 5495729
[allantoin degradation to ureidoglycolate I (urea producing)]
3. (S)-(+)-allantoin + H2O => H+ + allantoate (EC 3.5.2.5; ALLANTOINASE-RXN)
   enzyme: allantoinase, encoded by DAL1 (YIR027C); evidence: experimental, PMID 1803816
4. H2O + allantoate => (S)-ureidoglycolate + urea (EC 3.5.3.4; ALLANTOICASE-RXN)
   enzyme: allantoicase, encoded by DAL2 (YIR029W); activated by urea-1-carboxylate; evidence: experimental, PMID 385448, 15020593
[allantoin degradation to glyoxylate I]
5. (S)-ureidoglycolate => urea + glyoxylate (EC 4.3.2.3; UREIDOGLYCOLATE-LYASE-RXN)
   enzyme: ureidoglycolate urea-lyase, encoded by DAL3 (YIR032C); evidence: experimental, PMID 3915539, 5965980. Note: The enzymatic activity was described in the original literature as "ureidoglycolate hydrolase". However, the correct name for this activity is "ureidoglycolate urea-lyase", as the hydrolase produces ammonia, while the yeast enzyme produces urea [PMID 5965980].

Genes (4): DUR12, DAL1, DAL2, DAL3

Identifier: ALLANTOINDEG-PWY
Synonyms: ureide degradation
Pathway class: Allantoin Degradation
Sub-pathways: urea degradation I; allantoin degradation to glyoxylate I
Evidence: author statement, experimental
References: PMID 6105114

Summary:
The allantoin degradation pathway, which converts allantoin to ammonia and carbon dioxide, allows S. cerevisiae to use allantoin as a sole nitrogen source. Conversion of allantoin to ammonia is carried out by the DAL1, DAL2, and DAL3 gene products, which work sequentially to generate urea [PMID 3915539]. Urea is then degraded to ammonia in a two-step process by the DUR1,2 protein, a multifunctional single enzyme originally thought to be encoded by two tightly-linked genes (hence the name DUR1,2; [PMID 6105114]. The allantoin catabolic pathway genes are regulated by a general signal that responds to the availability of readily utilizable nitrogen sources, and also by pathway-specific induction by allantoin or the intermediate allophanate. These regulatory effects are mediated by cis-acting DNA elements and the trans-acting factors Gln3p, Gat1p, Dal80p, Dal81p, and Dal82p [PMID 10488154][PMID 12062797][PMID 10702289][PMID 7899074].
